MNXR183593: beta-D-fucosidase

Reaction: Beta-D-fucosides (MNXM491857) + H2O (WATER) = beta-D-fucose (MNXM7115) + Alcohol (MNXM730847)
Not balanced or not checked.
Compounds:
- Beta-D-fucosides (MNXM491857; seedM:cpd22451), C6H11O5*, charge 0, SMILES [*]O[C@@H]1O[C@H](C)[C@H](O)[C@H](O)[C@H]1O
- H2O (WATER; mnx:WATER), H2O, charge 0, SMILES [H]O[H]
- beta-D-fucose (MNXM7115; chebi:27442), C6H12O5, charge 0, SMILES C[C@H]1O[C@@H](O)[C@H](O)[C@@H](O)[C@H]1O
- Alcohol (MNXM730847; seedM:cpd00057), HO*, charge 0, SMILES [*]O[H]
EC numbers: 3.2.1.38 (beta-D-fucosidase)

The same reaction in each source database:
- ModelSEED rxn40644: H2O + Beta-D-fucosides = Alcohol + beta-D-Fucose
